Regulated entity: HOMER3
Type: protein
Organism: Homo sapiens
Identifier: Q9NSC5
Protein name: Homer protein homolog 3

Curated causal relations that act on it:
- CAMK2A (Calcium/calmodulin-dependent protein kinase type II subunit alpha) down-regulates the activity of HOMER3 by phosphorylation at Ser176 (ERLKKMLsEGSVGEV), Ser159 (EKLFRSQsADAPGPT), Ser120 (ARLAREKsQDGGELT).
  Evidence (PMID 18480293; in vitro): Homer3 is phosphorylated at Ser120, Ser159, and Ser176 by CaMKII in vitro. Homer3 phosphorylation reduces its affinity for target molecules and modulates the Ca2+ signaling patterns induced by mGluR1α activation